EC 1.1.1.310: (S)-sulfolactate dehydrogenase

Other names: (2S)-3-sulfolactate dehydrogenase
Class: Oxidoreductases (EC 1.-.-.-) > Acting on the CH-OH group of donors (EC 1.1.-.-) > With NAD(+) or NADP(+) as acceptor (EC 1.1.1.-)
Reaction catalysed:
- (2S)-3-sulfolactate + NAD(+) = 3-sulfopyruvate + NADH + H(+)
Rhea reactions: (2S)-3-sulfolactate + NAD(+) = 3-sulfopyruvate + NADH + H(+) (RHEA:28194)
Comments:
- This enzyme, isolated from the bacterium Chromohalobacter salexigens DSM 3043, acts only on the (S)-enantiomer of 3-sulfolactate.
- Combined with EC 1.1.1.338, it provides a racemase system that converts (2S)-3-sulfolactate to (2R)-3-sulfolactate, which is degraded further by EC 4.4.1.24.
- The enzyme is specific for NAD(+).

Swiss-Prot proteins (1 in 1 organisms):
- Chromohalobacter israelensis (strain ATCC BAA-138 / DSM 3043 / CIP 106854 / NCIMB 13768 / 1H11) (Chromohalobacter salexigens): slcC (Q1QWN6)
